Reactions recorded in ECMDB (Escherichia coli K-12 MG1655)

Adenosine triphosphate + Coenzyme A + Carnitine => ADP + D-Carnitinyl-CoA + Phosphate (PMID 21988831)
Biotinyl-5'-AMP => Biotin-Carboxyl Carrying Protein (PW_R002493)
Biocytin + Water => Biotin + L-Lysine (PW_R002492)
a pimeloyl-[acp] + L-Alanine => Carbon dioxide + a holo-[acyl-carrier protein] + 8-Amino-7-oxononanoate (PW_R002495)
a sulfurated [sulfur carrier] + L-Alanine => 8-Amino-7-oxononanoate + Coenzyme A + Carbon dioxide (PW_R002496)
8-Amino-7-oxononanoate + S-adenosyl-L-methionine => a sulfurated [sulfur carrier] + 7,8-Diaminononanoate (PW_R002497)
7,8-Diaminononanoate + Adenosine triphosphate + Carbon dioxide => Dethiobiotin + Adenosine diphosphate + Phosphate + ADP (PW_R002498)
Dethiobiotin + 2 S-adenosyl-L-methionine + 2 Hydrogen ion + a sulfurated [sulfur carrier] => Biotin + 2 L-Methionine + 2 5'-Deoxyadenosine (PW_R002499)
Biotin + Adenosine triphosphate => diphosphate + Biotinyl-5'-AMP + Pyrophosphate (PW_R002501)
Adenosine triphosphate + Coenzyme A + Crotonobetaine => ADP + Crotonobetainyl-CoA + Phosphate (PMID 21988831)
Biotinyl-5'-AMP + apo-[carboxylase] => Adenosine monophosphate + Biotin-Carboxyl Carrying Protein (PW_R002502)
L-Alanine <=> D-Alanine (PW_R002512)
L-Alanine => D-Alanine (PW_R003732)
2 D-Alanine + Adenosine triphosphate => D-Alanyl-D-alanine + Adenosine diphosphate + Phosphate + ADP (PW_R002513)
L-Glutamine + Water => L-Glutamic acid + Ammonia + L-Glutamate (PW_R002514)
D-Glutamine + Water => D-Glutamic acid + Ammonia (PW_R002516)
L-Glutamic acid + L-Glutamate <=> D-Glutamic acid (PW_R002515)
UDP-N-acetylmuraminate + Adenosine triphosphate + L-Alanine + UDP-N-Acetylmuraminate => UDP-N-Acetylmuramoyl-L-alanine + Adenosine diphosphate + Phosphate + ADP (PW_R002517)
UDP-N-Acetylmuramoyl-L-alanine + Adenosine triphosphate + D-Glutamic acid => Adenosine diphosphate + Phosphate + UDP-N-acetylmuramoyl-L-alanyl-D-glutamate + ADP + UDP-N-Acetylmuramoyl-L-alanyl-D-glutamate (PW_R002518)
Octanoyl-[acyl-carrier protein] + 2 a sulfur donor + 2 S-adenosyl-L-methionine => Lipoyl-ACP + 2 L-Methionine + 5'-Deoxyadenosine (PW_R002519)
Carnitine + Crotonobetainyl-CoA <=> L-Carnitinyl-CoA + Crotonobetaine (PMID 21988831)
Protein N6-(octanoyl)lysine + 2 a sulfur donor + 2 S-adenosyl-L-methionine => Protein N6-(lipoyl)lysine + 2 L-Methionine + 2 5'-Deoxyadenosine (PW_R002522)
Octanoyl-[acyl-carrier protein] + a [lipoyl-carrier protein]-L-lysine => Hydrogen ion + a holo-[acyl-carrier protein] + Protein N6-(octanoyl)lysine (PW_R003561)
lipoate + Adenosine triphosphate => Lipoyl-AMP + Pyrophosphate (PW_R002523)
Lipoyl-AMP + apoprotein => Protein N6-(lipoyl)lysine + Adenosine monophosphate (PW_R002524)
(R)-lipoic acid + Adenosine triphosphate + Hydrogen ion + Lipoic acid => Pyrophosphate + Lipoyl-AMP (PW_R003559)
Lipoyl-AMP + a [lipoyl-carrier protein]-L-lysine => Adenosine monophosphate + Hydrogen ion + Protein N6-(lipoyl)lysine (PW_R003560)
Caprylic acid + Adenosine triphosphate + a [lipoyl-carrier protein]-L-lysine => Hydrogen ion + Pyrophosphate + Adenosine monophosphate + Protein N6-(octanoyl)lysine (PW_R003563)
Protein N6-(octanoyl)lysine + 2 Reduced ferredoxin + 2 a sulfurated [sulfur carrier]  + 2 S-adenosyl-L-methionine => 2 L-Methionine + 2 5'-Deoxyadenosine + Oxidized ferredoxin + Protein N6-(lipoyl)lysine + an unsulfurated [sulfur carrier] (PW_R003564)
gamma-Butyrobetainyl-CoA + Carnitine <=> L-Carnitinyl-CoA + gamma-Butyrobetaine (PMID 21988831)
L-Aspartic acid + Adenosine triphosphate => Adenosine diphosphate + L-Aspartyl-4-phosphate + ADP (PW_R002525)
L-Aspartyl-4-phosphate + NADPH + Hydrogen ion => Phosphate + NADP + L-Aspartate-semialdehyde (PW_R002526)
L-Aspartate-semialdehyde + Pyruvic acid => Hydrogen ion + Water + (2S,4S)-4-hydroxy-2,3,4,5-tetrahydrodipicolinate + (2S,4S)-4-Hydroxy-2,3,4,5-tetrahydrodipicolinate (PW_R002527)
(2S,4S)-4-hydroxy-2,3,4,5-tetrahydrodipicolinate + Hydrogen ion + NADPH + (2S,4S)-4-Hydroxy-2,3,4,5-tetrahydrodipicolinate => Water + NADP + (S)-2,3,4,5-tetrahydrodipicolinate (PW_R002528)
(S)-2,3,4,5-tetrahydrodipicolinate + Succinyl-CoA + Water => Coenzyme A + N-Succinyl-2-amino-6-ketopimelate (PW_R002529)
N-Succinyl-2-amino-6-ketopimelate + L-Glutamic acid + L-Glutamate => N-Succinyl-L,L-2,6-diaminopimelate + Oxoglutaric acid (PW_R002530)
N-Succinyl-L,L-2,6-diaminopimelate + Water => Succinic acid + Diaminopimelic acid (PW_R002531)
Meso-2,6-Diaminoheptanedioate + Hydrogen ion => L-Lysine + Carbon dioxide (PW_R002533)
L-Lysine + Hydrogen ion => Cadaverine + Carbon dioxide (PW_R002534)
Dihydrofolic acid + NADP => Folic acid + NADPH + Hydrogen ion (PW_R002537)
Dihydrofolic acid + NADPH + Hydrogen ion => Tetrahydrofolic acid + NADP (PW_R002538)
7,8-dihydrofolate monoglutamate + Hydrogen ion + NADPH + Dihydrofolic acid => NADP + Tetrahydrofolic acid (PW_R003405)
Folic acid + 2 NADPH + 2 Hydrogen ion => Tetrahydrofolic acid + 2 NADP (PW_R004674)
Dihydrofolic acid + 5-Thymidylic acid => 5,10-Methylene-THF + dUMP (PW_R002540)
dUMP + 5,10-methenyltetrahydrofolate mono-L-glutamate => Dihydrofolic acid + 5-Thymidylic acid (PW_R003540)
5,10-Methylene-THF + NADPH + Hydrogen ion => 5-Methyltetrahydrofolic acid + NADP (PW_R002541)
5-Methyltetrahydrofolic acid + Homocysteine => Tetrahydrofolic acid + L-Methionine (PW_R002542)
Homocysteine + N5-methyl--tetrahydropteroyl tri-L-glutamate => L-Methionine + tetrahydropteroyltri-L-glutamate (PW_R002893)
S-Aminomethyldihydrolipoylprotein; + Tetrahydrofolic acid <=> 5,10-Methylene-THF + Ammonia + dihydrolipoylprotein (PW_R002543)
Water + 5,10-Methenyltetrahydrofolic acid => N5-Formyl-THF + N5-Formyl-H4F (PW_R002552)
Tetrahydrofolic acid + L-Serine <=> 5,10-Methylene-THF + Glycine + Water (PW_R002544)
Tetrahydrofolic acid + FAICAR => 10-Formyltetrahydrofolate + AICAR + N10-Formyl-THF (PW_R002545)
Tetrahydrofolic acid + 5'-Phosphoribosyl-N-formylglycinamide + 5'-Phosphoribosyl-N-formylglycineamide => Water + 5,10-Methenyltetrahydrofolic acid + Glycineamideribotide (PW_R002546)
Tetrahydrofolic acid + 5'-Phosphoribosyl-N-formylglycinamide + 5'-Phosphoribosyl-N-formylglycineamide => 10-Formyltetrahydrofolate + Glycineamideribotide + N10-Formyl-THF (PW_R002547)
5'-phosphoribosyl-a-N-formylglycineamidine + Tetrahydrofolic acid => Water + Glycineamideribotide + 5,10-Methenyltetrahydrofolic acid (PW_R002550)
N1-(5-phospho-β-D-ribosyl)glycinamide + Adenosine triphosphate + Formic acid => 5'-Phosphoribosyl-N-formylglycinamide + Adenosine diphosphate + Phosphate + Hydrogen ion + 5'-Phosphoribosyl-N-formylglycineamide + ADP (PW_R003412)
Diadenosine tetraphosphate + Water <=> 2 ADP + 2 Hydrogen ion (R00125; PMID 22102590, 21988831)
Formic acid + Tetrahydrofolic acid => Water + 10-Formyltetrahydrofolate + N10-Formyl-THF (PW_R002548)
10-Formyltetrahydrofolate + Hydrogen ion <=> 5,10-Methenyltetrahydrofolic acid + Water (PW_R002551)
5,10-Methenyltetrahydrofolic acid + NADPH => 5,10-Methylene-THF + NADP (PW_R002553)